Ortholog: fibroblast growth factor 23
KEGG ortholog K22428
Symbol: FGF23

Pathways
* MAPK signaling pathway (map04010)
* Ras signaling pathway (map04014)
* Rap1 signaling pathway (map04015)
* Calcium signaling pathway (map04020)
* PI3K-Akt signaling pathway (map04151)
* Regulation of actin cytoskeleton (map04810)
* Parathyroid hormone synthesis, secretion and action (map04928)
* Pathways in cancer (map05200)
* Melanoma (map05218)
* Breast cancer (map05224)
* Gastric cancer (map05226)

Diseases
* Hypophosphatemic rickets (H00214)
* Familial tumoral calcinosis (H01193)
* Autosomal dominant hypophosphatemic rickets (H02141)

Functional classification
* KEGG Orthology (KO) > Brite Hierarchies > Protein families: signaling and cellular processes > Cytokines and neuropeptides
* KEGG Orthology (KO) > Brite Hierarchies > Protein families: signaling and cellular processes > Glycosaminoglycan binding proteins
* Cytokines and neuropeptides > Cytokines > Growth factors (RTK binding)
* Glycosaminoglycan binding proteins > Heparan sulfate / Heparin > Growth factors/receptors

Genes in model organisms
* Homo sapiens (human): FGF23
* Mus musculus (house mouse): Fgf23
* Rattus norvegicus (rat): Fgf23
* Danio rerio (zebrafish): fgf23

Cross-references
* GO: 0005104

References
* Yamashita T et al. Identification of a novel fibroblast growth factor, FGF-23, preferentially expressed in the ventrolateral thalamic nucleus of the brain. Biochem Biophys Res Commun 277:494-8 (2000) doi:10.1006/bbrc.2000.3696
